EC 1.3.1.9: enoyl-[acyl-carrier-protein] reductase (NADH) (BRENDA) (part 3 of 14)
Inhibitors (-) in Mycobacterium tuberculosis: 2-(4-(1H-pyrrol-1-yl)phenoxy)-N-(2,5-dioxo-2,5-dihydro-1Hpyrrol-1-yl)acetamide (10% inhibition at 0.05 mM) [Joshi 2017]; 2-(4-(1H-pyrrol-1-yl)phenoxy)-N-(2,5-dioxopyrrolidin-1-yl)acetamide (less than 5% inhibition at 0.05 mM) [Joshi 2017]; 2-(4-(1H-pyrrol-1-yl)phenoxy)-N-(2,6-dioxopiperidin-1-yl)acetamide (20% inhibition at 0.05 mM) [Joshi 2017]; 2-(4-(1H-pyrrol-1-yl)phenoxy)-N-(3-methyl-2,5-dioxo-2,5-dihydro-1H-pyrrol-1-yl)acetamide (10% inhibition at 0.05 mM) [Joshi 2017]; 2-(4-(1H-pyrrol-1-yl)phenoxy)-N-(3-methylene-2,5-dioxopyrrolidin-1-yl)acetamide (21% inhibition at 0.05 mM) [Joshi 2017]; 2-(4-(1H-pyrrol-1-yl)phenoxy)-N-(4,5,6,7-tetrabromo-1,3-dioxoisoindolin-2-yl)acetamide [Joshi 2017]; 2-(4-(1H-pyrrol-1-yl)phenoxy)-N-(4,5,6,7-tetrachloro-1,3-dioxoisoindolin-2-yl)acetamide [Joshi 2017]; 2-(4-(2,5-dimethyl-1H-pyrrol-1-yl)benzoyl)-5,6,7,8-tetrabromo-2,3-dihydrophthalazine-1,4-dione (75% inhibition at 0.05 mM) [Joshi 2017]; 2-(4-(2,5-dimethyl-1H-pyrrol-1-yl)benzoyl)-5,6,7,8-tetrachloro-2,3-dihydrophthalazine-1,4-dione (76% inhibition at 0.05 mM) [Joshi 2017]; 5-((4-(1H-pyrrol-1-yl)phenoxy)methyl)-1,3,4-oxadiazole-2-thiol (57% inhibition at 0.05 mM) [Joshi 2017]; 5-((4-(1H-pyrrol-1-yl)phenoxy)methyl)-4-amino-2,4-dihydro-3H-1,2,4-triazole-3-thione [Joshi 2017]; N'-((1H-indol-3-yl)methylene)2-(4-(1H-pyrrol-1-yl)phenoxy)acetohydrazide (19% inhibition at 0.05 mM) [Joshi 2017]; opiniazide [Joshi 2017, Joshi 2019]; phtivazid [Joshi 2017, Joshi 2019]; triclosan (more than 99% inhibition at 0.05 mM) [Joshi 2017, Dogan 2020a, Dogan 2020b, Joshi 2019]; 2,13-dioxapentacyclo[18.2.2.23,6.29,12.214,17]triaconta-1(22),3,5,9,11,14,16,20,23,25,27,29-dodecaene-4,11-diol (52% inhibition at 0.05 mM) [Rodriguez 2020]; 2,13-dioxapentacyclo[18.2.2.23,6.29,12.214,17]triaconta-1(22),3,5,9,11,14,16,20,23,25,27,29-dodecaene-4,15-diol (93% inhibition at 0.05 mM) [Rodriguez 2020]; neomarchantin A [Rodriguez 2020]; pyridomycin [Rodriguez 2020]; riccardin C [Rodriguez 2020]; triclosan (complete inhibition at 0.05 mM, 58% inhibition at 0.0005 mM) [Rodriguez 2020]; isoniazid (potent inhibitor) [de Avila 2020]; 3-(2-(4-methylbenzylidene)hydrazinyl)-N-(2-(trifluoromethyl)phenyl)-1,2,4-thiadiazol-5-amine (64% inhibition at 0.05 mM, 35% inhibition at 0.005 mM) [Dogan 2020a]; 3-(2-(4-methylbenzylidene)hydrazinyl)-N-(4-nitrophenyl)-1,2,4-thiadiazol-5-amine (8% inhibition at 0.05 mM) [Dogan 2020a]; 3-(2-(4-methylbenzylidene)hydrazinyl)-N-(p-tolyl)-1,2,4-thiadiazol-5-amine (21% inhibition at 0.05 mM) [Dogan 2020a]
Inhibitors (-) in Mycobacterium tuberculosis: 3-(2-(4-methylbenzylidene)hydrazinyl)-N-phenyl-1,2,4-thiadiazol-5-amine (34% inhibition at 0.05 mM) [Dogan 2020a]; 3-(2-benzylidenehydrazinyl)-N-(2,4-dichlorophenyl)-1,2,4-thiadiazol-5-amine (38% inhibition at 0.05 mM) [Dogan 2020a]; 3-(2-benzylidenehydrazinyl)-N-(2-(trifluoromethyl)phenyl)-1,2,4-thiadiazol-5-amine (50% inhibition at 0.05 mM) [Dogan 2020a]; 3-(2-benzylidenehydrazinyl)-N-(4-bromophenyl)-1,2,4-thiadiazol-5-amine (61% inhibition at 0.05 mM, 39% inhibition at 0.005 mM) [Dogan 2020a]; 3-(2-benzylidenehydrazinyl)-N-(4-fluorophenyl)-1,2,4-thiadiazol-5-amine (54% inhibition at 0.05 mM) [Dogan 2020a]; 3-(2-benzylidenehydrazinyl)-N-(4-iodophenyl)-1,2,4-thiadiazol-5-amine [Dogan 2020a]; 3-(2-benzylidenehydrazinyl)-N-(4-methoxyphenyl)-1,2,4-thiadiazol-5-amine (46% inhibition at 0.05 mM) [Dogan 2020a]; 3-(2-benzylidenehydrazinyl)-N-(4-nitrophenyl)-1,2,4-thiadiazol-5-amine (35% inhibition at 0.05 mM) [Dogan 2020a]; 3-(2-benzylidenehydrazinyl)-N-(p-tolyl)-1,2,4-thiadiazol-5-amine (75% inhibition at 0.05 mM, 48% inhibition at 0.005 mM) [Dogan 2020a]; 3-(2-benzylidenehydrazinyl)-N-phenyl-1,2,4-thiadiazol-5-amine (16% inhibition at 0.05 mM) [Dogan 2020a]; cefozopran [Dogan 2020a]; ciprofloxacine [Dogan 2020a]; ethambutol [Dogan 2020a, Dogan 2020b]; N-(2,4-dichlorophenyl)-3-(2-(4-methylbenzylidene)hydrazinyl)-1,2,4-thiadiazol-5-amine (62% inhibition at 0.05 mM, 48% inhibition at 0.005 mM) [Dogan 2020a]; N-(4-bromophenyl)-3-(2-(4-methylbenzylidene)hydrazinyl)-1,2,4-thiadiazol-5-amine (46% inhibition at 0.05 mM) [Dogan 2020a]; N-(4-fluorophenyl)-3-(2-(4-methylbenzylidene)hydrazinyl)-1,2,4-thiadiazol-5-amine (67% inhibition at 0.05 mM, 26% inhibition at 0.005 mM) [Dogan 2020a]; N-(4-iodophenyl)-3-(2-(4-methylbenzylidene)hydrazinyl)-1,2,4-thiadiazol-5-amine (34% inhibition at 0.05 mM) [Dogan 2020a]; N-(4-methoxyphenyl)-3-(2-(4-methylbenzylidene)hydrazinyl)-1,2,4-thiadiazol-5-amine (50% inhibition at 0.05 mM) [Dogan 2020a]; Pyrazinamide [Dogan 2020a]; rifampicin [Dogan 2020a, Dogan 2020b]; 1-(2,4-dichlorophenyl)-3-(3-methylpyridin-2-yl)thiourea (47% inhibition at 0.05 mM) [Dogan 2020b]; 1-(2-bromobenzyl)-3-(4-nitrophenyl)thiourea (78% inhibition at 0.05 mM) [Dogan 2020b]; 1-(2-bromobenzyl)-3-phenylthiourea (23% inhibition at 0.05 mM) [Dogan 2020b]; 1-(2-chlorobenzyl)-3-(4-nitrophenyl)thiourea (72% inhibition at 0.05 mM) [Dogan 2020b]; 1-(2-chlorobenzyl)-3-phenylthiourea (31% inhibition at 0.05 mM) [Dogan 2020b]; 1-(2-chlorobenzyl)-3-phenylurea (14% inhibition at 0.05 mM) [Dogan 2020b]
Inhibitors (-) in Mycobacterium tuberculosis: 1-(3,5-bis(trifluoromethyl)phenyl)-3-(3-methylpyridin-2-yl)thiourea (22% inhibition at 0.05 mM) [Dogan 2020b]; 1-(3-methylpyridin-2-yl)-3-(2-(trifluoromethyl)phenyl)thiourea (32% inhibition at 0.05 mM) [Dogan 2020b]; 1-(3-methylpyridin-2-yl)-3-(4-tolyl)thiourea (23% inhibition at 0.05 mM) [Dogan 2020b]; 1-(3-methylpyridin-2-yl)-3-(naphthalen-2-yl)thiourea (38% inhibition at 0.05 mM) [Dogan 2020b]; 1-(3-methylpyridin-2-yl)-3-phenylthiourea (35% inhibition at 0.05 mM) [Dogan 2020b]; 1-(4-bromophenyl)-3-(3-methylpyridin-2-yl)thiourea (25% inhibition at 0.05 mM) [Dogan 2020b]; 1-(4-fluorophenyl)-3-(3-methylpyridin-2-yl)thiourea (17% inhibition at 0.05 mM) [Dogan 2020b]; 1-(4-iodophenyl)-3-(3-methylpyridin-2-yl)thiourea (8% inhibition at 0.05 mM) [Dogan 2020b]; 1-(4-methoxyphenyl)-3-(3-methylpyridin-2-yl)thiourea (20% inhibition at 0.05 mM) [Dogan 2020b]; bedaquiline [Dogan 2020b]; delamanid [Dogan 2020b]; noxytiolin [Dogan 2020b]; thioacetazone [Dogan 2020b]; thiocarlide [Dogan 2020b]; thiopental [Dogan 2020b]; (E)-2-(2-ionicotinoylhydrazineylidene)-N-(3,4,5-trichlorophenyl)propanamide [Pflegr 2021]; (E)-2-(2-isonicotinoylhydrazineylidene)-N-[3-(trifluoromethoxy)phenyl]propanamide [Pflegr 2021]; (E)-2-(2-isonicotinoylhydrazineylidene)-N-[3-(trifluoromethyl)phenyl]propanamide [Pflegr 2021]; (E)-2-(2-isonicotinoylhydrazineylidene)-N-[4-(perfluorooctyl)phenyl]propanamide [Pflegr 2021]; (E)-2-(2-isonicotinoylhydrazineylidene)-N-[4-(trifluoromethoxy)phenyl]propanamide [Pflegr 2021]; (E)-2-(2-isonicotinoylhydrazineylidene)-N-[4-(trifluoromethyl)phenyl]propanamide [Pflegr 2021]; (E)-2-(2-isonicotinoylhydrazineylidene)-N-{4-[(trifluoromethyl)thio]phenyl}propanamide [Pflegr 2021]; (E)-2-(2-isonicotinoylhydrazineylidene)propanoic acid [Pflegr 2021]; (E)-N-(3,4-dichlorophenyl)-2-(2-isonicotinoylhydrazineylidene)propanamide [Pflegr 2021]; (E)-N-(3,4-difluorophenyl)-2-(2-isonicotinoylhydrazineylidene)propanamide [Pflegr 2021]; (E)-N-(3,5-dichlorophenyl)-2-(2-isonicotinoylhydrazineylidene)propanamide [Pflegr 2021]; (E)-N-(3-bromophenyl)-2-(2-isonicotinoylhydrazineylidene)propanamide [Pflegr 2021]; (E)-N-(3-chlorophenyl)-2-(2-isonicotinoylhydrazineylidene)propanamide [Pflegr 2021]; (E)-N-(3-fluorophenyl)-2-(2-isonicotinoylhydrazineylidene)propanamide [Pflegr 2021]; (E)-N-(3-iodophenyl)-2-(2-isonicotinoylhydrazineylidene)propanamide [Pflegr 2021]; (E)-N-(4-bromophenyl)-2-(2-isonicotinoylhydrazineylidene)propanamide [Pflegr 2021]; (E)-N-(4-chlorophenyl)-2-(2-isonicotinoylhydrazineylidene)propanamide [Pflegr 2021]
Inhibitors (-) in Mycobacterium tuberculosis: (E)-N-(4-fluorophenyl)-2-(2-isonicotinoylhydrazineylidene)propanamide [Pflegr 2021]; (E)-N-(4-iodophenyl)-2-(2-isonicotinoylhydrazineylidene)propanamide [Pflegr 2021]; (E)-N-[3,5-bis(trifluoromethyl)phenyl]-2-(2-isonicotinoylhydrazineylidene)propanamide [Pflegr 2021]; (E)-N-[4-(difluoromethoxy)phenyl]-2-(2-isonicotinoylhydrazineylidene)propanamide [Pflegr 2021]; 2-[2-[4-(1H-pyrrol-1-yl)benzoyl]hydrazineylidene]-N-(4-fluorophenyl)propanamide [Pflegr 2021]; 1-([1,5-bis(4-chlorophenyl)-2-methyl-1H-pyrrol-3-yl]methyl)-4-methylpiperazine (i.e. BM-212) [Joshi 2019]; not inhibited by N-(4-phenyl-1,3-thiazol-2-yl)-4-(1H-pyrrol-1-yl)benzamide [Joshi 2019]; N-(2,6-dichlorophenyl)-4-(2,5-dimethyl-1H-pyrrol-1-yl)benzamide (31% inhibition at 0.05 mM, 35% inhibition at 0.005 mM) [Joshi 2019]; N-(2-aminophenyl)-4-(2,5-dimethyl-1H-pyrrol-1-yl)benzamide (12% inhibition at 0.05 mM, 35% inhibition at 0.005 mM) [Joshi 2019]; N-(4-aminophenyl)-4-(2,5-dimethyl-1H-pyrrol-1-yl)benzamide (30% inhibition at 0.05 mM, 35% inhibition at 0.005 mM) [Joshi 2019]; N-benzyl-4-(2,5-dimethyl-1H-pyrrol-1-yl)benzamide (12% inhibition at 0.05 mM, 35% inhibition at 0.005 mM) [Joshi 2019]; N-[2-methyl-5-phenyl-3-([4-[3-(trifluoromethyl)phenyl]piperazin-1-yl]methyl)-1H-pyrrol-1-yl]pyridine-4-carboxamide (i.e. LL3858) [Joshi 2019]; N-[4-(4-bromophenyl)-1,3-thiazol-2-yl]-4-(1H-pyrrol-1-yl)benzamide (25% inhibition at 0.05 mM, 35% inhibition at 0.005 mM) [Joshi 2019]; N-[4-(4-chlorophenyl)-1,3-thiazol-2-yl]-4-(2,5-dimethyl-1Hpyrrol-1-yl)benzamide (38% inhibition at 0.05 mM, 35% inhibition at 0.005 mM) [Joshi 2019]; N-[4-(4-methoxyphenyl)-1,3-thiazol-2-yl]-4-(2,5-dimethyl-1H-pyrrol-1-yl)benzamide (38% inhibition at 0.05 mM, 35% inhibition at 0.005 mM) [Joshi 2019]; N-[4-(4-nitrophenyl)-1,3-thiazol-2-yl]-4-(1H-pyrrol-1-yl)benzamide (30% inhibition at 0.05 mM, 35% inhibition at 0.005 mM) [Joshi 2019]; 5-pentyl-2-phenoxyphenol [Pinzi 2019]; cannabichromene (31% inhibition at 0.05 mM) [Pinzi 2019]; cis-cannabigerol (78% inhibition at 0.05 mM) [Pinzi 2019]; triclosan (56% inhibition at 0.0003 mM) [Pinzi 2019]
Ki in Mycobacterium tuberculosis: inhibition kinetics, overview [Luckner 2010a]; 0.000000022 mM for 2-(o-tolyloxy)-5-hexylphenol (pH 6.8, temperature not specified in the publication) [Luckner 2010a]; 0.036 mM for triclosan (mutant enzyme Y158F, pH 6.8, 25°C) [Parikh 2000]; 0.000022 mM for 2-(o-tolyloxy)-5-hexylphenol (pH 6.8, 23°C) [Luckner 2010b]
IC50 in Mycobacterium tuberculosis: 0.000062 mM for 1-cyclohexyl-N-(3,5-diphenyl-4-hydroxyl)phenyl-5-oxopyrrolidine-3-carboxamide (best inhibitor of the sreening with an IC50: 62 nanoM) [He 2006]; 0.01005 mM for pyrrolidine carboxamide (IC50: 10.05 microM, chosen as a lead structure for further structure optimization) [He 2006]; 0.0028 mM for triclosan (in 30 mM PIPES buffer, 150 mM NaCl, 10% glycerol (pH 8.0)) [Sharma 2008]; 0.0174 mM for epigallocatechin gallate (in 30 mM PIPES buffer, 150 mM NaCl, 10% glycerol (pH 8.0)) [Sharma 2008]; 0.027 mM for 4-phenoxybenzamide adenine dinucleotide [Bonnac 2007]; 0.00014 mM for 1-cyclohexyl-N-[(2'-hydroxy-1,1':3',1''-terphenyl-5'-yl)methyl]-5-oxopyrrolidine-3-carboxamide [Kumar 2008]; 0.00032 mM for N-(anthracen-9-ylmethyl)-1-cyclooctyl-N-methyl-5-oxopyrrolidine-3-carboxamide [Kumar 2008]; 0.00036 mM for 1-cycloheptyl-N-(2'-hydroxy-1,1':3',1''-terphenyl-4'-yl)-5-oxopyrrolidine-3-carboxamide [Kumar 2008]; 0.00039 mM for 1-cyclohexyl-N-(3,5-dichlorophenyl)-5-oxopyrrolidine-3-carboxamide [Kumar 2008]; 0.00039 mM for N-biphenyl-3-yl-1-cyclohexyl-5-oxopyrrolidine-3-carboxamide [Kumar 2008]; 0.00041 mM for N-(3-benzylphenyl)-1-cyclohexyl-5-oxopyrrolidine-3-carboxamide [Kumar 2008]; 0.00046 mM for N-(anthracen-9-ylmethyl)-1-bicyclo[2.2.1]hept-2-yl-N-methyl-5-oxopyrrolidine-3-carboxamide [Kumar 2008]; 0.00062 mM for N-(anthracen-9-ylmethyl)-1-cycloheptyl-N-methyl-5-oxopyrrolidine-3-carboxamide [Kumar 2008]; 0.00075 mM for N-(anthracen-9-ylmethyl)-1-cyclohexyl-N-methyl-5-oxopyrrolidine-3-carboxamide [Kumar 2008]; 0.000845 mM for 1-bicyclo[2.2.1]hept-2-yl-N-biphenyl-3-yl-5-oxopyrrolidine-3-carboxamide [Kumar 2008]; 0.00085 mM for N-[3-bromo-5-(trifluoromethyl)phenyl]-1-cyclohexyl-5-oxopyrrolidine-3-carboxamide [Kumar 2008]; 0.00089 mM for N-(3-bromophenyl)-1-cyclohexyl-5-oxopyrrolidine-3-carboxamide [Kumar 2008]; 0.00097 mM for N-(5-chloro-2-methylphenyl)-1-cyclohexyl-5-oxopyrrolidine-3-carboxamide [Kumar 2008]; 0.00129 mM for 1-cyclooctyl-N-(2'-hydroxy-1,1':3',1''-terphenyl-4'-yl)-5-oxopyrrolidine-3-carboxamide [Kumar 2008]; 0.0013 mM for 1-cyclohexyl-N-[3-methoxy-5-(trifluoromethyl)phenyl]-5-oxopyrrolidine-3-carboxamide [Kumar 2008]; 0.00135 mM for N-(3-chlorophenyl)-1-cyclohexyl-5-oxopyrrolidine-3-carboxamide [Kumar 2008]; 0.00139 mM for 1-cyclohexyl-N-9H-fluoren-4-yl-5-oxopyrrolidine-3-carboxamide [Kumar 2008]; 0.00149 mM for 1-cyclohexyl-N-(3,5-difluorophenyl)-5-oxopyrrolidine-3-carboxamide [Kumar 2008]; 0.0016 mM for N-(5-chloro-2-methoxyphenyl)-1-cyclohexyl-5-oxopyrrolidine-3-carboxamide [Kumar 2008]
IC50 in Mycobacterium tuberculosis: 0.00257 mM for 1-cyclohexyl-N-(9-ethyl-9H-carbazol-2-yl)-5-oxopyrrolidine-3-carboxamide [Kumar 2008]; 0.00314 mM for 1-cyclohexyl-N-(3,5-dimethylphenyl)-5-oxopyrrolidine-3-carboxamide [Kumar 2008]; 0.00339 mM for N-[4-(benzyloxy)phenyl]-1-cyclohexyl-5-oxopyrrolidine-3-carboxamide [Kumar 2008]; 0.00351 mM for 1-cyclohexyl-5-oxo-N-[3-(trifluoromethyl)phenyl]pyrrolidine-3-carboxamide [Kumar 2008]; 0.00367 mM for N-[3,5-bis(trifluoromethyl)phenyl]-1-cyclohexyl-5-oxopyrrolidine-3-carboxamide [Kumar 2008]; 0.00394 mM for N-(3-chlorophenyl)-5-oxo-1-phenylpyrrolidine-3-carboxamide [Kumar 2008]; 0.00447 mM for 4-([4-[(4-chlorophenyl)(phenyl)methyl]piperazin-1-yl]carbonyl)-1-cyclohexylpyrrolidin-2-one [Kumar 2008]; 0.0051 mM for 1-cyclohexyl-4-(2,3-dihydro-1H-indol-1-ylcarbonyl)pyrrolidin-2-one [Kumar 2008]; 0.00518 mM for 1-cyclohexyl-4-([4-[(4-methylphenyl)(phenyl)methyl]piperazin-1-yl]carbonyl)pyrrolidin-2-one [Kumar 2008]; 0.00551 mM for 4-([4-[bis(4-fluorophenyl)methyl]piperazin-1-yl]carbonyl)-1-cyclohexylpyrrolidin-2-one [Kumar 2008]; 0.00555 mM for 1-cyclohexyl-N-[3-(1-methylethyl)phenyl]-5-oxopyrrolidine-3-carboxamide [Kumar 2008]; 0.00641 mM for 1-cyclohexyl-4-([4-[(4-fluorophenyl)(phenyl)methyl]piperazin-1-yl]carbonyl)pyrrolidin-2-one [Kumar 2008]; 0.01005 mM for 1-cyclohexyl-N-(2,5-dimethylphenyl)-5-oxopyrrolidine-3-carboxamide [Kumar 2008]; 0.01059 mM for 1-cyclohexyl-N-(3-nitrophenyl)-5-oxopyrrolidine-3-carboxamide [Kumar 2008]; 0.01066 mM for 1-cyclohexyl-5-oxo-N-phenylpyrrolidine-3-carboxamide [Kumar 2008]; 0.01355 mM for N-(3-bromophenyl)-1-(4-fluorophenyl)-5-oxopyrrolidine-3-carboxamide [Kumar 2008]; 0.0145 mM for 1-cyclohexyl-N-(4-iodophenyl)-5-oxopyrrolidine-3-carboxamide [Kumar 2008]; 0.01483 mM for N-(3-chloro-4-fluorophenyl)-1-cyclohexyl-5-oxopyrrolidine-3-carboxamide [Kumar 2008]; 0.01679 mM for 1-cyclohexyl-N-(3-methylphenyl)-5-oxopyrrolidine-3-carboxamide [Kumar 2008]; 0.02312 mM for N-(3-chloro-2-methylphenyl)-1-cyclohexyl-5-oxopyrrolidine-3-carboxamide [Kumar 2008]; 0.02802 mM for N-(4-bromophenyl)-1-cyclohexyl-5-oxopyrrolidine-3-carboxamide [Kumar 2008]; 0.02923 mM for N-(3-bromophenyl)-5-oxo-1-phenylpyrrolidine-3-carboxamide [Kumar 2008]; 0.03137 mM for 1-cyclohexyl-N-(2-methyl-4-nitrophenyl)-5-oxopyrrolidine-3-carboxamide [Kumar 2008]; 0.03488 mM for methyl 2-[[(1-cyclohexyl-5-oxopyrrolidin-3-yl)carbonyl]amino]benzoate [Kumar 2008]; 0.03741 mM for N-(4-bromo-3-methylphenyl)-1-cyclohexyl-5-oxopyrrolidine-3-carboxamide [Kumar 2008]
IC50 in Mycobacterium tuberculosis: 0.05602 mM for 1-cyclohexyl-N-(2,4-dichlorophenyl)-5-oxopyrrolidine-3-carboxamide [Kumar 2008]; 0.0565 mM for 1-cyclohexyl-N-(2,5-dichlorophenyl)-5-oxopyrrolidine-3-carboxamide [Kumar 2008]; 0.07358 mM for N-(4-acetylphenyl)-1-cyclohexyl-5-oxopyrrolidine-3-carboxamide [Kumar 2008]; 0.00009 mM for 1-(9H-fluoren-9-yl)-4-(phenylcarbonyl)piperazine (in vitro inhibitory activity data, used as dependent variable in CoMFA nad CoMSIA analysis leading to twenty structures of putative binders) [Kumar 2010]; 0.00012 mM for 5-[[4-(2,7-dibromo-9H-fluoren-9-yl)piperazin-1-yl]carbonyl]-1H-indole (in vitro inhibitory activity data, used as dependent variable in CoMFA nad CoMSIA analysis leading to twenty structures of putative binders) [Kumar 2010]; 0.00013 mM for 5-[[4-(2-nitro-9H-fluoren-9-yl)piperazin-1-yl]carbonyl]-1H-indole (in vitro inhibitory activity data, used as dependent variable in CoMFA nad CoMSIA analysis leading to twenty structures of putative binders) [Kumar 2010]; 0.00013 mM for 5-[[4-(3-nitro-9H-fluoren-9-yl)piperazin-1-yl]carbonyl]-1H-indole (in vitro inhibitory activity data, used as dependent variable in CoMFA nad CoMSIA analysis leading to twenty structures of putative binders) [Kumar 2010]; 0.00013 mM for 5-[[4-(2,7-diiodo-9H-fluoren-9-yl)piperazin-1-yl]carbonyl]-1H-indole (in vitro inhibitory activity data, used as dependent variable in CoMFA nad CoMSIA analysis leading to twenty structures of putative binders) [Kumar 2010]; 0.00016 mM for 5-[[4-(9H-fluoren-9-yl)piperazin-1-yl]carbonyl]-1H-indole (in vitro inhibitory activity data, used as dependent variable in CoMFA nad CoMSIA analysis leading to twenty structures of putative binders) [Kumar 2010]; 0.00017 mM for 5-[[4-(2,4,7-trichloro-9H-fluoren-9-yl)piperazin-1-yl]carbonyl]-1H-indole (in vitro inhibitory activity data, used as dependent variable in CoMFA nad CoMSIA analysis leading to twenty structures of putative binders) [Kumar 2010]; 0.00018 mM for N-[9-[4-(1H-indol-5-ylcarbonyl)piperazin-1-yl]-9H-fluoren-2-yl]formamide (in vitro inhibitory activity data, used as dependent variable in CoMFA nad CoMSIA analysis leading to twenty structures of putative binders) [Kumar 2010]; 0.00028 mM for [9-[4-(1H-indol-5-ylcarbonyl)piperazin-1-yl]-9H-fluoren-2-yl]carbamic acid (in vitro inhibitory activity data, used as dependent variable in CoMFA nad CoMSIA analysis leading to twenty structures of putative binders) [Kumar 2010]; 0.00034 mM for 1-[9-[4-(1H-indol-5-ylcarbonyl)piperazin-1-yl]-9H-fluoren-1-yl]ethanone (in vitro inhibitory activity data, used as dependent variable in CoMFA nad CoMSIA analysis leading to twenty structures of putative binders) [Kumar 2010]
IC50 in Mycobacterium tuberculosis: 0.0004 mM for 1-(9H-fluoren-9-yl)-4-[(4-methylphenyl)carbonyl]piperazine (in vitro inhibitory activity data, used as dependent variable in CoMFA nad CoMSIA analysis leading to twenty structures of putative binders) [Kumar 2010]; 0.00046 mM for N-[9-[4-(1H-indol-5-ylcarbonyl)piperazin-1-yl]-9H-fluoren-2-yl]butanamide (in vitro inhibitory activity data, used as dependent variable in CoMFA nad CoMSIA analysis leading to twenty structures of putative binders) [Kumar 2010]; 0.00052 mM for 5-[[4-(2-methoxy-9H-fluoren-9-yl)piperazin-1-yl]carbonyl]-1H-indole (in vitro inhibitory activity data, used as dependent variable in CoMFA nad CoMSIA analysis leading to twenty structures of putative binders) [Kumar 2010]; 0.00052 mM for 5-[[4-(4-methoxy-9H-fluoren-9-yl)piperazin-1-yl]carbonyl]-1H-indole (in vitro inhibitory activity data, used as dependent variable in CoMFA nad CoMSIA analysis leading to twenty structures of putative binders) [Kumar 2010]; 0.00059 mM for N-[9-[4-(1H-indol-5-ylcarbonyl)piperazin-1-yl]-9H-fluoren-2-yl]benzamide (in vitro inhibitory activity data, used as dependent variable in CoMFA nad CoMSIA analysis leading to twenty structures of putative binders) [Kumar 2010]; 0.00091 mM for 9-[4-(1H-indol-5-ylcarbonyl)piperazin-1-yl]-N,N-dimethyl-9H-fluoren-2-amine (in vitro inhibitory activity data, used as dependent variable in CoMFA nad CoMSIA analysis leading to twenty structures of putative binders) [Kumar 2010]; 0.00099 mM for 1-(3-chlorocyclohexyl)-4-[(3,4-dimethylphenyl)carbonyl]piperazine (in vitro inhibitory activity data, used as dependent variable in CoMFA nad CoMSIA analysis leading to twenty structures of putative binders) [Kumar 2010]; 0.00104 mM for 5-([4-[bis(4-fluorophenyl)methyl]piperazin-1-yl]carbonyl)-1H-indole (in vitro inhibitory activity data, used as dependent variable in CoMFA nad CoMSIA analysis leading to twenty structures of putative binders) [Kumar 2010]; 0.00185 mM for 1-[(3,4-dimethylphenyl)carbonyl]-4-[3-(trifluoromethyl)cyclohexyl]piperazine (in vitro inhibitory activity data, used as dependent variable in CoMFA nad CoMSIA analysis leading to twenty structures of putative binders) [Kumar 2010]; 0.00189 mM for 1-[bis(4-fluorophenyl)methyl]-4-[(4-methylphenyl)carbonyl]piperazine (in vitro inhibitory activity data, used as dependent variable in CoMFA nad CoMSIA analysis leading to twenty structures of putative binders) [Kumar 2010]; 0.00204 mM for 1-[bis(4-fluorophenyl)methyl]-4-(phenylcarbonyl)piperazine (in vitro inhibitory activity data, used as dependent variable in CoMFA nad CoMSIA analysis leading to twenty structures of putative binders) [Kumar 2010]
IC50 in Mycobacterium tuberculosis: 0.00307 mM for 1-(3-chlorocyclohexyl)-4-[(4-methylphenyl)carbonyl]piperazine (in vitro inhibitory activity data, used as dependent variable in CoMFA nad CoMSIA analysis leading to twenty structures of putative binders) [Kumar 2010]; 0.00516 mM for 4-(cyclohexylmethyl)-1-[(4-methylphenyl)carbonyl]piperidine (in vitro inhibitory activity data, used as dependent variable in CoMFA nad CoMSIA analysis leading to twenty structures of putative binders) [Kumar 2010]; 0.00605 mM for 1-(3-chlorocyclohexyl)-4-[(3,4-dichlorophenyl)carbonyl]piperazine (in vitro inhibitory activity data, used as dependent variable in CoMFA nad CoMSIA analysis leading to twenty structures of putative binders) [Kumar 2010]; 0.00626 mM for 1-[(4-methylphenyl)carbonyl]-4-[3-(trifluoromethyl)cyclohexyl]piperazine (in vitro inhibitory activity data, used as dependent variable in CoMFA nad CoMSIA analysis leading to twenty structures of putative binders) [Kumar 2010]; 0.00673 mM for 1-(3-chlorocyclohexyl)-4-[(3-chlorophenyl)carbonyl]piperazine (in vitro inhibitory activity data, used as dependent variable in CoMFA nad CoMSIA analysis leading to twenty structures of putative binders) [Kumar 2010]; 0.00739 mM for 4-(cyclohexylmethyl)-1-[(3-methylphenyl)carbonyl]piperidine (in vitro inhibitory activity data, used as dependent variable in CoMFA nad CoMSIA analysis leading to twenty structures of putative binders) [Kumar 2010]; 0.00774 mM for 1-[(3-chlorophenyl)carbonyl]-4-(cyclohexylmethyl)piperidine (in vitro inhibitory activity data, used as dependent variable in CoMFA nad CoMSIA analysis leading to twenty structures of putative binders) [Kumar 2010]; 0.00943 mM for 1-(3-chlorocyclohexyl)-4-[(3-methylphenyl)carbonyl]piperazine (in vitro inhibitory activity data, used as dependent variable in CoMFA nad CoMSIA analysis leading to twenty structures of putative binders) [Kumar 2010]; 0.00974 mM for 1-(3-chlorocyclohexyl)-4-[(4-fluorophenyl)carbonyl]piperazine (in vitro inhibitory activity data, used as dependent variable in CoMFA nad CoMSIA analysis leading to twenty structures of putative binders) [Kumar 2010]; 0.01387 mM for 1-(3-chlorocyclohexyl)-4-[(2-fluorophenyl)carbonyl]piperazine (in vitro inhibitory activity data, used as dependent variable in CoMFA nad CoMSIA analysis leading to twenty structures of putative binders) [Kumar 2010]; 0.01411 mM for 4-(cyclohexylmethyl)-1-[(2-fluorophenyl)carbonyl]piperidine (in vitro inhibitory activity data, used as dependent variable in CoMFA nad CoMSIA analysis leading to twenty structures of putative binders) [Kumar 2010]
IC50 in Mycobacterium tuberculosis: 0.01547 mM for 1-[(3-methylphenyl)carbonyl]-4-(4-nitrocyclohexyl)piperazine (in vitro inhibitory activity data, used as dependent variable in CoMFA nad CoMSIA analysis leading to twenty structures of putative binders) [Kumar 2010]; 0.01664 mM for 1-cyclohexyl-4-[(4-methylphenyl)carbonyl]piperazine (in vitro inhibitory activity data, used as dependent variable in CoMFA nad CoMSIA analysis leading to twenty structures of putative binders) [Kumar 2010]; 0.01762 mM for 1-cyclohexyl-4-[(3,4-dichlorophenyl)carbonyl]piperazine (in vitro inhibitory activity data, used as dependent variable in CoMFA nad CoMSIA analysis leading to twenty structures of putative binders) [Kumar 2010]; 0.0315 mM for 1-(cyclohexylmethyl)-4-(phenylcarbonyl)piperazine (in vitro inhibitory activity data, used as dependent variable in CoMFA nad CoMSIA analysis leading to twenty structures of putative binders) [Kumar 2010]; 0.03886 mM for 1-cyclohexyl-4-(phenylcarbonyl)piperazine (in vitro inhibitory activity data, used as dependent variable in CoMFA nad CoMSIA analysis leading to twenty structures of putative binders) [Kumar 2010]; 0.0000053 mM for 2-(o-tolyloxy)-5-hexylphenol (pH 6.8, temperature not specified in the publication) [Luckner 2010a]; 0.0085 mM for panosialin B (pH 8.0, temperature not specified in the publication) [Kwon 2013]; 0.0091 mM for panosialin wB (pH 8.0, temperature not specified in the publication) [Kwon 2013]; 0.0096 mM for panosialin wA (pH 8.0, temperature not specified in the publication) [Kwon 2013]; 0.0118 mM for panosialin A (pH 8.0, temperature not specified in the publication) [Kwon 2013]; 0.000013 mM for 1-[5-[(6-bromopyridin-2-yl)amino]-1,3,4-thiadiazol-2-yl]-1-(4-methyl-1,3-thiazol-2-yl)ethan-1-ol (at 37°C, pH not specified in the publication) [Sink 2015]; 0.000018 mM for 1-(4-methyl-1,3-thiazol-2-yl)-1-(5-[[6-(trifluoromethyl)pyridin-2-yl]amino]-1,3,4-thiadiazol-2-yl)ethan-1-ol (at 37°C, pH not specified in the publication) [Sink 2015]; 0.000046 mM for 1-(5-[[5-bromo-6-(trifluoromethyl)pyridin-2-yl]amino]-1,3,4-thiadiazol-2-yl)-1-(4-methyl-1,3-thiazol-2-yl)ethan-1-ol (at 37°C, pH not specified in the publication) [Sink 2015]; 0.000077 mM for 1-[5-[(6-cyclopropylpyridin-2-yl)amino]-1,3,4-thiadiazol-2-yl]-1-(4-methyl-1,3-thiazol-2-yl)ethan-1-ol (at 37°C, pH not specified in the publication) [Sink 2015]; 0.000179 mM for 1-[5-[(5-bromo-6-methylpyridin-2-yl)amino]-1,3,4-thiadiazol-2-yl]-1-(4-methyl-1,3-thiazol-2-yl)ethan-1-ol (at 37°C, pH not specified in the publication) [Sink 2015]
IC50 in Mycobacterium tuberculosis: 0.000197 mM for 1-[5-[(5-bromopyridin-2-yl)amino]-1,3,4-thiadiazol-2-yl]-1-(4-methyl-1,3-thiazol-2-yl)ethan-1-ol (at 37°C, pH not specified in the publication) [Sink 2015]; 0.00026 mM for 1-[5-[(6-methylpyridin-2-yl)amino]-1,3,4-thiadiazol-2-yl]-1-(4-methyl-1,3-thiazol-2-yl)ethan-1-ol (at 37°C, pH not specified in the publication) [Sink 2015]; 0.000264 mM for 1-[5-[(6-methoxypyridin-2-yl)amino]-1,3,4-thiadiazol-2-yl]-1-(4-methyl-1,3-thiazol-2-yl)ethan-1-ol (at 37°C, pH not specified in the publication) [Sink 2015]; 0.000299 mM for 1-(4-methyl-1,3-thiazol-2-yl)-1-(5-[[6-(piperidin-1-yl)pyridin-2-yl]amino]-1,3,4-thiadiazol-2-yl)ethan-1-ol (at 37°C, pH not specified in the publication) [Sink 2015]; 0.000363 mM for 1-[5-[(5-fluoropyridin-2-yl)amino]-1,3,4-thiadiazol-2-yl]-1-(4-methyl-1,3-thiazol-2-yl)ethan-1-ol (at 37°C, pH not specified in the publication) [Sink 2015]; 0.000386 mM for 1-(4-methyl-1,3-thiazol-2-yl)-1-[5-[(pyridin-2-yl)amino]-1,3,4-thiadiazol-2-yl]ethan-1-ol (at 37°C, pH not specified in the publication) [Sink 2015]; 0.000551 mM for 1-[5-[(6-fluoropyridin-2-yl)amino]-1,3,4-thiadiazol-2-yl]-1-(4-methyl-1,3-thiazol-2-yl)ethan-1-ol (at 37°C, pH not specified in the publication) [Sink 2015]; 0.000741 mM for 1-[5-[(2-methoxypyridin-4-yl)amino]-1,3,4-thiadiazol-2-yl]-1-(4-methyl-1,3-thiazol-2-yl)ethan-1-ol (at 37°C, pH not specified in the publication) [Sink 2015]; 0.000894 mM for 1-[5-[(1-methyl-1H-pyrazol-3-yl)amino]-1,3,4-thiadiazol-2-yl]-1-(4-methyl-1,3-thiazol-2-yl)ethan-1-ol (at 37°C, pH not specified in the publication) [Sink 2015]; 0.001 mM for 1-(4-methyl-1,3-thiazol-2-yl)-1-(5-[[6-(morpholin-4-yl)pyridin-2-yl]amino]-1,3,4-thiadiazol-2-yl)ethan-1-ol (IC 50 above 0.001 mM, at 37°C, pH not specified in the publication) [Sink 2015]; 0.001 mM for 6-([5-[1-hydroxy-1-(4-methyl-1,3-thiazol-2-yl)ethyl]-1,3,4-thiadiazol-2-yl]amino)pyridin-2-ol (IC 50 above 0.001 mM, at 37°C, pH not specified in the publication) [Sink 2015]; 0.001 mM for 1-(4-methyl-1,3-thiazol-2-yl)-1-[5-[(pyrimidin-2-yl)amino]-1,3,4-thiadiazol-2-yl]ethan-1-ol (IC 50 above 0.001 mM, at 37°C, pH not specified in the publication) [Sink 2015]; 0.001 mM for 1-[5-[(5-methylpyridin-3-yl)amino]-1,3,4-thiadiazol-2-yl]-1-(4-methyl-1,3-thiazol-2-yl)ethan-1-ol (IC 50 above 0.001 mM, at 37°C, pH not specified in the publication) [Sink 2015]; 0.001 mM for 1-[5-[(6-methylpyridin-3-yl)amino]-1,3,4-thiadiazol-2-yl]-1-(4-methyl-1,3-thiazol-2-yl)ethan-1-ol (IC 50 above 0.001 mM, at 37°C, pH not specified in the publication) [Sink 2015]
IC50 in Mycobacterium tuberculosis: 0.001 mM for 1-[5-[(2-methylpyridin-3-yl)amino]-1,3,4-thiadiazol-2-yl]-1-(4-methyl-1,3-thiazol-2-yl)ethan-1-ol (IC 50 above 0.001 mM, at 37°C, pH not specified in the publication) [Sink 2015]; 0.001 mM for 1-[5-(3-bromo-4-fluoroanilino)-1,3,4-thiadiazol-2-yl]-1-(4-methyl-1,3-thiazol-2-yl)ethan-1-ol (IC 50 above 0.001 mM, at 37°C, pH not specified in the publication) [Sink 2015]; 0.001 mM for 1-[5-[(1-methyl-1H-pyrazol-4-yl)amino]-1,3,4-thiadiazol-2-yl]-1-(4-methyl-1,3-thiazol-2-yl)ethan-1-ol (IC 50 above 0.001 mM, at 37°C, pH not specified in the publication) [Sink 2015]; 0.001 mM for 1-(4-methyl-1,3-thiazol-2-yl)-1-[5-[(1-methyl-1H-1,2,3-triazol-4-yl)amino]-1,3,4-thiadiazol-2-yl]ethan-1-ol (IC 50 above 0.001 mM, at 37°C, pH not specified in the publication) [Sink 2015]; 0.004 mM for 4-methylthiazole (at 37°C, pH not specified in the publication) [Sink 2015]; 0.000021 mM for 2-(2,4-dichlorophenoxy)-5-(3-phenylpropyl)phenol (pH and temperature not specified in the publication) [Owono Owono 2015]; 0.000029 mM for 2-(2,4-dichlorophenoxy)-5-[(pyridin-2-yl)methyl]phenol (pH and temperature not specified in the publication) [Owono Owono 2015]; 0.000042 mM for 2-(2,4-dichlorophenoxy)-5-[(pyridin-3-yl)methyl]phenol (pH and temperature not specified in the publication) [Owono Owono 2015]; 0.00005 mM for 2-(2,4-dichlorophenoxy)-5-(4-phenylbutyl)phenol (pH and temperature not specified in the publication) [Owono Owono 2015]; 0.000051 mM for 2-(2,4-dichlorophenoxy)-5-(2-phenylethyl)phenol (pH and temperature not specified in the publication) [Owono Owono 2015]; 0.000055 mM for 5-butyl-2-(2,4-dichlorophenoxy)phenol (pH and temperature not specified in the publication) [Owono Owono 2015]; 0.000063 mM for 2-(2,4-dichlorophenoxy)-5-(3-methylbutyl)phenol (pH and temperature not specified in the publication) [Owono Owono 2015]; 0.000075 mM for 3-chloro-4-[2-hydroxy-4-[(pyridin-4-yl)methyl]phenoxy]benzonitrile (pH and temperature not specified in the publication) [Owono Owono 2015]; 0.000091 mM for 2-(2,4-dichlorophenoxy)-5-propylphenol (pH and temperature not specified in the publication) [Owono Owono 2015]; 0.000096 mM for 2-(2,4-dichlorophenoxy)-5-(2-methylpropyl)phenol (pH and temperature not specified in the publication) [Owono Owono 2015]; 0.00011 mM for 5-(cyclohexylmethyl)-2-(2,4-dichlorophenoxy)phenol (pH and temperature not specified in the publication) [Owono Owono 2015]; 0.00012 mM for 2-(2,4-dichlorophenoxy)-5-ethylphenol (pH and temperature not specified in the publication) [Owono Owono 2015]

References:
[He 2006] He, X.; Alian, A.; Stroud, R.; Ortiz de Montellano, P.R. Pyrrolidine carboxamides as a novel class of inhibitors of enoyl acyl carrier protein reductase from Mycobacterium tuberculosis (2006), J. Med. Chem., 49, 6308-6323.
[Sharma 2008] Sharma, S.K.; Kumar, G.; Kapoor, M.; Surolia, A. Combined effect of epigallocatechin gallate and triclosan on enoyl-ACP reductase of Mycobacterium tuberculosis (2008), Biochem. Biophys. Res. Commun., 368, 12-17.
[Bonnac 2007] Bonnac, L.; Gao, G.Y.; Chen, L.; Felczak, K.; Bennett, E.M.; Xu, H.; Kim, T.; Liu, N.; Oh, H.; Tonge, P.J.; Pankiewicz, K.W. Synthesis of 4-phenoxybenzamide adenine dinucleotide as NAD analogue with inhibitory activity against enoyl-ACP reductase (InhA) of Mycobacterium tuberculosis (2007), Bioorg. Med. Chem. Lett., 17, 4588-4591.
[Kumar 2008] Kumar, A.; Siddiqi, M.I. CoMFA based de novo design of pyrrolidine carboxamides as inhibitors of enoyl acyl carrier protein reductase from Mycobacterium tuberculosis (2008), J. Mol. Model., 14, 923-935.
[Kumar 2010] Kumar, A.; Siddiqi, M.I. Receptor based 3D-QSAR to identify putative binders of Mycobacterium tuberculosis enoyl acyl carrier protein reductase (2010), J. Mol. Model., 16, 877-893.
[Luckner 2010a] Luckner, S.R.; Liu, N.; am Ende, C.W.; Tonge, P.J.; Kisker, C. A slow, tight binding inhibitor of InhA, the enoyl-acyl carrier protein reductase from Mycobacterium tuberculosis (2010), J. Biol. Chem., 285, 14330-14337.
[Kwon 2013] Kwon, Y.J.; Sohn, M.J.; Oh, T.; Cho, S.N.; Kim, C.J.; Kim, W.G. Panosialins, inhibitors of enoyl-ACP reductase from Streptomyces sp. AN1761 (2013), J. Microbiol. Biotechnol., 23, 184-188.
[Sink 2015] Sink, R.; Sosic, I.; Zivec, M.; Fernandez-Menendez, R.; Turk, S.; Pajk, S.; Alvarez-Gomez, D.; Lopez-Roman, E.M.; Gonzales-Cortez, C.; Rullas-Triconado, J.; Angulo-Barturen, I.; Barros, D.; Ballell-Pages, L.; Young, R.J.; Encinas, L.; Gobec, S. Design, synthesis, and evaluation of new thiadiazole-based direct inhibitors of enoyl acyl carrier protein reductase (InhA) for the treatment of tuberculosis (2015), J. Med. Chem., 58, 613-624.
[Owono Owono 2015] Owono Owono, L.C.; Ntie-Kang, F.; Keita, M.; Megnassan, E.; Frecer, V.; Miertus, S. Virtually designed triclosan-based inhibitors of enoyl-acyl carrier protein reductase of Mycobacterium tuberculosis and of Plasmodium falciparum (2015), Mol. Inform., 34, 292-307.
[Parikh 2000] Parikh, S.; Xiao, G.; Tonge, P. Inhibition of InhA, the enoyl reductase from Mycobacterium tuberculosis, by triclosan and isoniazid (2000), Biochemistry, 39, 7645-7650 .
[Luckner 2010b] Luckner, S.; Liu, N.; Am Ende, C.; Tonge, P.; Kisker, C. A slow, tight binding inhibitor of InhA, the enoyl-acyl carrier protein reductase from Mycobacterium tuberculosis (2010), J. Biol. Chem., 285, 14330-14337 .
[Joshi 2017] Joshi, S.D.; More, U.A.; Dixit, S.R.; Balmi, S.V.; Kulkarni, B.G.; Ullagaddi, G.; Lherbet, C.; Aminabhavi, T.M. Chemical synthesis and in silico molecular modeling of novel pyrrolyl benzohydrazide derivatives Their biological evaluation against enoyl ACP reductase (InhA) and Mycobacterium tuberculosis (2017), Bioorg. Chem., 75, 181-200 .
[Rodriguez 2020] Rodriguez, F.; Saffon, N.; Sammartino, J.; Degiacomi, G.; Pasca, M.; Lherbet, C. First triclosan-based macrocyclic inhibitors of InhA enzyme (2020), Bioorg. Chem., 95, 103498 .
[de Avila 2020] de Avila, M.B.; Bitencourt-Ferreira, G.; de Azevedo, W.F. Structural basis for inhibition of enoyl-[acyl carrier protein] reductase (InhA) from Mycobacterium tuberculosis (2020), Curr. Med. Chem., 27, 745-759 .
[Dogan 2020a] Dogan, H.; Dogan, S.D.; Guenduez, M.G.; Krishna, V.S.; Lherbet, C.; Sriram, D.; Sahin, O.; Saripinar, E. Discovery of hydrazone containing thiadiazoles as Mycobacterium tuberculosis growth and enoyl acyl carrier protein reductase (InhA) inhibitors (2020), Eur. J. Med. Chem., 188, 112035 .
[Dogan 2020b] Dogan, S.D.; Guenduez, M.G.; Dogan, H.; Krishna, V.S.; Lherbet, C.; Sriram, D. Design and synthesis of thiourea-based derivatives as Mycobacterium tuberculosis growth and enoyl acyl carrier protein reductase (InhA) inhibitors (2020), Eur. J. Med. Chem., 199, 112402 .
[Pflegr 2021] Pflegr, V.; Horvath, L.; Stolariova, J.; Pal, A.; Kordulakova, J.; Bosze, S.; Vinsova, J.; Kratky, M. Design and synthesis of 2-(2-isonicotinoylhydrazineylidene)propanamides as InhA inhibitors with high antitubercular activity (2021), Eur. J. Med. Chem., 223, 113668 .
[Joshi 2019] Joshi, S.; Kumar, S.; Patil, S.; Vijayakumar, M.; Kulkarni, V.; Nadagouda, M.; Badiger, A.; Lherbet, C.; Aminabhavi, T. Chemical synthesis, molecular modeling and pharmacophore mapping of new pyrrole derivatives as inhibitors of InhA enzyme and Mycobacterium tuberculosis growth (2019), Med. Chem. Res., 28, 1838-1863 .
[Pinzi 2019] Pinzi, L.; Lherbet, C.; Baltas, M.; Pellati, F.; Rastelli, G. In silico repositioning of cannabigerol as a novel inhibitor of the enoyl acyl carrier protein (ACP) reductase (InhA) (2019), Molecules, 24, 2567 .